YNCQ0008W (SGD:S000007316)
GO-CAM causal activity model. Organism: Saccharomyces cerevisiae S288C.

Annotated activities:
- YNCQ0008W acts in mitochondrial translational elongation [PMID 9023104]
- YNCQ0008W has triplet codon-amino acid adaptor activity [PMID 9023104]
Other statements:
- YNCQ0008W (located in mitochondrion) [PMID 9023104]